MNXR199047: D-alanine--poly(phosphoribitol) ligase

Reaction: D-alanine + beta-O-GlcNAcylated WTA + ATP = diphosphate + G13177 + AMP
Not balanced or not checked.
EC numbers: 6.1.1.13 (D-alanine--poly(phosphoribitol) ligase)

The same reaction in each source database:
- KEGG R12873: ATP + D-Alanine + beta-O-GlcNAcylated WTA <=> AMP + Diphosphate + G13177
